Reaction: H2O + O-Succinyl-L-homoserine <-> NH3 + Succinate + 2-Oxobutyrate (SABIO-RK)

Arabidopsis thaliana: cystathionine gamma-synthase (EC 2.5.1.48), CGS1 (P55217). Source: Cystathionine gamma-synthase from Arabidopsis thaliana: purification and biochemical characterization of the recombinant enzyme overexpressed in Escherichia coli (PMID 9531508).
  O-Succinyl-L-homoserine + H2O => NH3 + 2-Oxobutyrate + Succinate; cofactor Pyridoxal phosphate
Escherichia coli: cystathionine gamma-synthase (EC 2.5.1.48), metB (P00935). Source: Enzymatic characterization and inhibitor discovery of a new cystathionine {gamma}-synthase from Helicobacter pylori (PMID 17981822).
  O-Succinyl-L-homoserine + H2O => NH3 + Succinate + 2-Oxobutyrate; cofactor Pyridoxal phosphate; rate law Michaelis-Menten; recombinant; pH 9, 25 °C; Km(O-Succinyl-L-homoserine) 0.00129 M, concentration(O-Succinyl-L-homoserine) 0.0002 to 0.0004 M, concentration(Pyridoxal phosphate) 2e-05 M
Helicobacter pylori: cystathionine gamma-synthase (EC 2.5.1.48), metB (Q1M0P5). Source: Enzymatic characterization and inhibitor discovery of a new cystathionine {gamma}-synthase from Helicobacter pylori (PMID 17981822).
  H2O + O-Succinyl-L-homoserine => NH3 + Succinate + 2-Oxobutyrate; cofactor Pyridoxal phosphate; rate law Michaelis-Menten; recombinant; pH 9, 25 °C; concentration(O-Succinyl-L-homoserine) 0.0002 to 0.0004 M, Km(O-Succinyl-L-homoserine) 0.00302 M, concentration(Pyridoxal phosphate) 2e-05 M, kcat 0.297 s^-1, kcat/Km(O-Succinyl-L-homoserine) 98.7 M^-1 s^-1
  H2O + O-Succinyl-L-homoserine => NH3 + Succinate + 2-Oxobutyrate; inhibited by alpha-Lapachone; cofactor Pyridoxal phosphate; rate law Noncompetitive inhibition; recombinant; pH 9, 25 °C; Kd(alpha-Lapachone) 1.09e-05 M, concentration(alpha-Lapachone) 0 to 1e-05 M, IC50(alpha-Lapachone) 1.1e-05 ± 3e-06 M, Ki(alpha-Lapachone) 1.9e-05 ± 3e-06 M, concentration(unknown compound) 4e-07 M, rate const. 0.028 s^-1, concentration(O-Succinyl-L-homoserine) 0.0002 to 0.003 M, rate const. 2620 M^-1 s^-1
  O-Succinyl-L-homoserine + H2O => Succinate + 2-Oxobutyrate + NH3; inhibited by 9-Hydroxy-alpha-lapachone; cofactor Pyridoxal phosphate; rate law Noncompetitive inhibition; recombinant; pH 9, 25 °C; rate const. 0.0689 s^-1, concentration(unknown compound) 4e-07 M, concentration(O-Succinyl-L-homoserine) 0.0002 to 0.003 M, Ki(9-Hydroxy-alpha-lapachone) 1.6e-05 ± 2e-06 M, Kd(9-Hydroxy-alpha-lapachone) 3.4e-06 M, rate const. 2.03e+04 M^-1 s^-1, concentration(9-Hydroxy-alpha-lapachone) 0 to 9e-06 M, IC50(9-Hydroxy-alpha-lapachone) 9e-06 ± 1e-06 M
  O-Succinyl-L-homoserine + H2O => NH3 + Succinate + 2-Oxobutyrate; inhibited by Paulownin; cofactor Pyridoxal phosphate; rate law Noncompetitive inhibition; recombinant; pH 9, 25 °C; concentration(O-Succinyl-L-homoserine) 0.0002 to 0.003 M, Ki(Paulownin) 6e-05 ± 4e-06 M, rate const. 2280 M^-1 s^-1, concentration(Paulownin) 0 to 4e-05 M, concentration(unknown compound) 4e-07 M, Kd(Paulownin) 1.78e-05 M, rate const. 0.0405 s^-1, IC50(Paulownin) 1.9e-05 ± 2e-06 M
  H2O + O-Succinyl-L-homoserine => Succinate + 2-Oxobutyrate + NH3; inhibited by Yangambin; cofactor Pyridoxal phosphate; rate law Noncompetitive inhibition; recombinant; pH 9, 25 °C; Kd(Yangambin) 2.7e-05 M, concentration(unknown compound) 4e-07 M, rate const. 889 M^-1 s^-1, concentration(Yangambin) 0 to 5e-05 M, Ki(Yangambin) 3.1e-05 ± 3e-07 M, rate const. 0.024 s^-1, IC50(Yangambin) 2.7e-05 ± 6e-06 M, concentration(O-Succinyl-L-homoserine) 0.0002 to 0.003 M